# ATG15, Atg15p (Saccharomyces cerevisiae S288c)

Lipid-related gene in the LIPID MAPS Proteome Database (LMP007517). Gene ID 850432. UniProt P25641.

Synonyms: AUT5; CVT17
Alternate names: Atg15p
EC Number: 3.1.1.3
Catalytic Activity: Triacylglycerol + H(2)O = diacylglycerol + a carboxylate.
Function: Lipase which is essential for lysis of subvacuolar cytoplasm to vacuole targeted bodies and intravacuolar autophagic bodies. Involved in the lysis of intravacuolar multivesicular body (MVB) vesicles. The intravacuolar membrane disintegration by ATG15 is critical to life span extension. {ECO:0000269 PubMed:11085977, ECO:0000269 PubMed:11264288, ECO:0000269 PubMed:11566994, ECO:0000269 PubMed:12499386, ECO:0000269 PubMed:18690010, ECO:0000269 PubMed:21364763, ECO:0000269 PubMed:21777356}.
Ptm: Glycosylated. {ECO:0000269 PubMed:11085977, ECO:0000269 PubMed:11566994, ECO:0000269 PubMed:12499386}.
Similarity: Belongs to the AB hydrolase superfamily. Lipase family. {ECO:0000305}.
Subcellular Location: Endoplasmic reticulum membrane; Single-pass type II membrane protein. Golgi apparatus membrane; Single-pass type II membrane protein. Endosome, multivesicular body membrane; Single-pass type II membrane protein. Prevacuolar compartment membrane; Single-pass type II membrane protein. Note=From ER, targeted to vacuolar lumen at the MVB vesicles via the Golgi and the prevacuolar compartment (PVC).
Subunit: Binds to both phosphatidylinositol (PI) and phosphatidylinositol 3,5-bisphosphate (PIP2).
KEGG pathways: Glycerolipid metabolism; Metabolic pathways
BioCyc pathways: triacylglycerol degradation
GO function: triglyceride lipase activity (IEA)
GO process: autophagy (IDA); lipid catabolic process (IEA); membrane disassembly (IDA); multivesicular body membrane disassembly (IMP); piecemeal microautophagy of nucleus (IMP); vacuolar protein processing (IDA)
GO component: endoplasmic reticulum (IEA); endosome (IEA); Golgi apparatus (IEA); integral component of membrane (IDA); vacuolar lumen (IDA)
Domains: Alpha/Beta hydrolase fold; Fungal lipase-like domain